Regulon: HrcA regulon
Species: Roseovarius nubinhibens ISM
Database: RegPrecise 3
Biological process: Heat shock response
Effector: Heat shock
Regulator family: HrcA
Regulator locus tag: ISM_06690
Regulog: HrcA - Rhodobacterales
Regulator type: Transcription factor
Regulation mode: repressor
Size: 2 genes in 1 operons
Method: comparative genomics reconstruction; positions are relative to the first gene's start codon

Regulated operons:
- groS-groL. Site: TTAGCACTCGGAGGGACTGAGTGCTAA at -79 (score 7.2). Genes: groS (ISM_05760): Heat shock protein 60 family co-chaperone GroES; groL (ISM_05755): Heat shock protein 60 family chaperone GroEL.
